Complex: S100A10-annexin A2-AHNAK
Organism: Mammalia
Source: CORUM 5.0

Subunits:
1. AHNAK
2. ANXA2
3. S100a10